Tetrahydrofolate interconversion in Streptococcus pneumoniae (strain ATCC BAA-255 / R6)

Class: One-carbon metabolism

Member: Formate--tetrahydrofolate ligase, gene fhs (spr1109), UniProt Q8DPL5, EC 6.3.4.3
  (6S)-5,6,7,8-tetrahydrofolate + formate + ATP = (6R)-10-formyltetrahydrofolate + ADP + phosphate [RHEA:20221]
  Evidence for the pathway: by sequence model
Member: Bifunctional protein FolD, gene folD (spr0729), UniProt Q8DQD3, EC 1.5.1.5, 3.5.4.9
  (6R)-5,10-methylene-5,6,7,8-tetrahydrofolate + NADP(+) = (6R)-5,10-methenyltetrahydrofolate + NADPH [RHEA:22812]
  (6R)-5,10-methenyltetrahydrofolate + H2O = (6R)-10-formyltetrahydrofolate + H(+) [RHEA:23700]
  Evidence for the pathway: by sequence model
Member: Serine hydroxymethyltransferase, gene glyA (spr0928), UniProt Q8DPZ0, EC 2.1.2.1
  (6R)-5,10-methylene-5,6,7,8-tetrahydrofolate + glycine + H2O = (6S)-5,6,7,8-tetrahydrofolate + L-serine [RHEA:15481]
  Cofactors: pyridoxal 5'-phosphate
  Location: Cytoplasm
  Evidence for the pathway: by sequence model
